Left side:
- a 5'-end (5'-triphosphoguanosine)-(2'-O-methyladenylyl)-adenylyl-cytidylyl-adenosine in mRNA: GENERIC:16801; reactive part G5'ppp5'm(2')AACA-mRNA (CHEBI:156482)
- S-adenosyl-L-methionine [S-adenosyl-L-methionine zwitterion]: CHEBI:59789; formula C15H23N6O5S, charge 1; SMILES C[S+](CC[C@H]([NH3+])C(=O)[O-])C[C@H]1O[C@@H](n2cnc3c(N)ncnc32)[C@H](O)[C@@H]1O
Right side:
- a 5'-end (N(7)-methyl 5'-triphosphoguanosine)-(2'-O-methyladenylyl)-adenylyl-cytidylyl-adenosine in mRNA: GENERIC:16798; reactive part m(7)G5'ppp5'm(2')AACA-mRNA (CHEBI:156483)
- S-adenosyl-L-homocysteine [S-adenosyl-L-homocysteine zwitterion]: CHEBI:57856; formula C14H20N6O5S, charge 0; SMILES Nc1ncnc2c1ncn2[C@@H]1O[C@H](CSCC[C@H]([NH3+])C(=O)[O-])[C@@H](O)[C@H]1O
Reaction SMILES (left to right): *[C@H]1[C@@H](O)[C@H](N2/C=N\C3=C2N=CN=C3N)O[C@@H]1COP(=O)([O-])O[C@H]1[C@@H](O)[C@H](N2C=C(C)C(=O)NC2=O)O[C@@H]1COP(=O)([O-])O[C@H]1[C@@H](O)[C@H](N2/C=N\C3=C2N=CN=C3N)O[C@@H]1COP(=O)([O-])O[C@H]1[C@@H](OC)[C@H](N2/C=N\C3=C2N=CN=C3N)O[C@@H]1COP(=O)([O-])OP(=O)([O-])OP(=O)([O-])OC[C@H]1O[C@@H](N2C=NC3=C2N=C(N)NC3=O)[C@H](O)[C@@H]1O.C[S+](CC[C@H]([NH3+])C(=O)[O-])C[C@H]1O[C@@H](N2C=NC3=C2N=CN=C3N)[C@H](O)[C@@H]1O>>*[C@H]1[C@@H](O)[C@H](N2/C=N\C3=C2N=CN=C3N)O[C@@H]1COP(=O)([O-])O[C@H]1[C@@H](O)[C@H](N2C=C(C)C(=O)NC2=O)O[C@@H]1COP(=O)([O-])O[C@H]1[C@@H](O)[C@H](N2/C=N\C3=C2N=CN=C3N)O[C@@H]1COP(=O)([O-])O[C@H]1[C@@H](OC)[C@H](N2/C=N\C3=C2N=CN=C3N)O[C@@H]1COP(=O)([O-])OP(=O)([O-])OP(=O)([O-])OC[C@H]1O[C@@H](N2C=[N+](C)C3=C2N=C(N)NC3=O)[C@H](O)[C@@H]1O.NC1=NC=NC2=C1N=CN2[C@@H]1O[C@H](CSCC[C@H]([NH3+])C(=O)[O-])[C@@H](O)[C@H]1O
Status: approved, chemically balanced.

Enzymes curated in Swiss-Prot (80 proteins, 80 organisms):
- Human metapneumovirus (strain CAN97-83) (HMPV): L, RNA-directed RNA polymerase L (Q6WB93; experimental; PMID:25056882)
- Human respiratory syncytial virus A (strain A2): L, RNA-directed RNA polymerase L (P28887; experimental; PMID:33956914)
- Sendai virus (strain Fushimi) (SeV): L, RNA-directed RNA polymerase L (Q06996; experimental; PMID:20609457)
- Sendai virus (strain Z) (SeV) (Sendai virus (strain HVJ)): L, RNA-directed RNA polymerase L (P06447; experimental; PMID:15574411)
- Sudan ebolavirus (strain Human/Uganda/Gulu/2000) (SEBOV) (Sudan Ebola virus): L, RNA-directed RNA polymerase L (Q5XX01; experimental; PMID:33503246)
- Vesicular stomatitis Indiana virus (strain San Juan) (VSIV): L, RNA-directed RNA polymerase L (P03523; experimental; PMID:19710136, PMID:201777)
- Australian bat lyssavirus (isolate Bat/AUS/1996) (ABLV): L, Large structural protein (Q9QSP0; by similarity)
- Australian bat lyssavirus (isolate Human/AUS/1998) (ABLV): L, Large structural protein (Q8JTG9; by similarity)
- Avian metapneumovirus (isolate Canada goose/Minnesota/15a/2001) (AMPV): L, RNA-directed RNA polymerase L (Q2Y2L8; by similarity)
- Bovine ephemeral fever virus (strain BB7721) (BEFV): L, RNA-directed RNA polymerase L (Q9E784; by similarity)
- Bovine respiratory syncytial virus (strain A51908) (BRS): L, RNA-directed RNA polymerase L (O91940; by similarity)
- Canine distemper virus (strain Onderstepoort) (CDV) (Canine morbillivirus): L, RNA-directed RNA polymerase L (P24658; by similarity)
- Chandipura virus (strain I653514) (CHPV): L, RNA-directed RNA polymerase L (P13179; by similarity)
- Drosophila melanogaster sigma virus (isolate Drosophila/USA/AP30/2005) (DMelSV): L, RNA-directed RNA polymerase L (C6S3N3; by similarity)
- European bat lyssavirus 1 (strain Bat/Germany/RV9/1968) (EBLV1): L, RNA-directed RNA polymerase L (A4UHQ2; by similarity)
- European bat lyssavirus 2 (strain Human/Scotland/RV1333/2002) (EBLV2): L, RNA-directed RNA polymerase L (A4UHQ7; by similarity)
- Hendra virus (isolate Horse/Autralia/Hendra/1994): L, RNA-directed RNA polymerase L (O89344; by similarity)
- Hirame rhabdovirus (strain Korea/CA 9703/1997) (HIRRV): L, RNA-directed RNA polymerase L (Q77SJ8; by similarity)
- Human parainfluenza 2 virus (strain Toshiba) (HPIV-2): L, RNA-directed RNA polymerase L (P26676; by similarity)
- Human parainfluenza 3 virus (strain Wash/47885/57) (HPIV-3) (Human parainfluenza 3 virus (strain NIH 47885)): L, RNA-directed RNA polymerase L (P12577; by similarity)
- Human respiratory syncytial virus: L, RNA-directed RNA polymerase L (Q9IWW8; by similarity)
- Human respiratory syncytial virus B (strain B1): L, RNA-directed RNA polymerase L (O36635; by similarity)
- Infectious hematopoietic necrosis virus (strain Oregon69) (IHNV): L, RNA-directed RNA polymerase L (Q82707; by similarity)
- Infectious hematopoietic necrosis virus (strain WRAC) (IHNV): L, RNA-directed RNA polymerase L (Q82685; by similarity)
- Isfahan virus (ISFV): L, RNA-directed RNA polymerase L (Q5K2K3; by similarity)
- Lake Victoria marburgvirus (strain Angola/2005) (MARV): L, RNA-directed RNA polymerase L (Q1PD54; by similarity)
- Lake Victoria marburgvirus (strain Musoke-80) (MARV) (Marburg virus (strain Kenya/Musoke/1980)): L, RNA-directed RNA polymerase L (P31352; by similarity)
- Lake Victoria marburgvirus (strain Ozolin-75) (MARV) (Marburg virus (strain South Africa/Ozolin/1975)): L, RNA-directed RNA polymerase L (Q6UY63; by similarity)
- Lake Victoria marburgvirus (strain Popp-67) (MARV) (Marburg virus (strain West Germany/Popp/1967)): L, RNA-directed RNA polymerase L (P35262; by similarity)
- Lake Victoria marburgvirus (strain Ravn-87) (MARV) (Marburg virus (strain Kenya/Ravn/1987)): L, RNA-directed RNA polymerase L (Q1PDC4; by similarity)
- Lettuce big-vein associated virus (isolate Japan/Kagawa) (LBVaV): L, RNA-directed RNA polymerase L (Q8B0U2; by similarity)
- Lettuce necrotic yellows virus (isolate 318) (LNYV): L, RNA-directed RNA polymerase L (Q4W382; by similarity)
- Maize mosaic virus (isolate Maize/United States/Reed/2005) (MMV): L, RNA-directed RNA polymerase L (Q6E0W6; by similarity)
- Measles virus (strain Edmonston) (MeV) (Subacute sclerose panencephalitis virus): L, RNA-directed RNA polymerase L (P12576; by similarity)
- Measles virus (strain Edmonston-AIK-C vaccine) (MeV) (Subacute sclerose panencephalitis virus): L, RNA-directed RNA polymerase L (P35975; by similarity)
- Measles virus (strain Ichinose-B95a) (MeV) (Subacute sclerose panencephalitis virus): L, RNA-directed RNA polymerase L (Q9WMB3; by similarity)
- Mokola virus (MOKV): L, Large structural protein (P0C568; by similarity)
- Mumps virus genotype A (strain Jeryl-Lynn) (MuV): L, RNA-directed RNA polymerase L (C0JJA4; by similarity)
- Mumps virus genotype B (strain Miyahara vaccine) (MuV): L, RNA-directed RNA polymerase L (P30929; by similarity)
- Mumps virus genotype N (strain L-Zagreb vaccine) (MuV): L, RNA-directed RNA polymerase L (Q5SC50; by similarity)
- Murine pneumonia virus (strain 15) (MPV): L, RNA-directed RNA polymerase L (Q50EW2; by similarity)
- Newcastle disease virus (strain Beaudette C/45) (NDV): L, RNA-directed RNA polymerase L (P11205; by similarity)
- Newcastle disease virus (strain Chicken/United States/B1/48) (NDV): L, RNA-directed RNA polymerase L (Q9DLD3; by similarity)
- Nipah virus: L, RNA-directed RNA polymerase L (Q997F0; by similarity)
- Parainfluenza virus 5 (strain 21004-WR) (PIV5) (Simian virus 5): L, RNA-directed RNA polymerase L (Q03396; by similarity)
- Parainfluenza virus 5 (strain W3) (PIV5) (Simian virus 5): L, RNA-directed RNA polymerase L (Q88434; by similarity)
- Phocine distemper virus (PDV): L, RNA-directed RNA polymerase L (P35946; by similarity)
- Rabies virus (strain China/DRV) (RABV): L, Large structural protein (Q0GBX5; by similarity)
- Rabies virus (strain China/MRV) (RABV): L, Large structural protein (Q0GBY0; by similarity)
- Rabies virus (strain ERA) (RABV): L, Large structural protein (A3F5L9; by similarity)
- Rabies virus (strain HEP-Flury) (RABV): L, Large structural protein (Q8B6J5; by similarity)
- Rabies virus (strain India) (RABV): L, Large structural protein (A3RM23; by similarity)
- Rabies virus (strain Nishigahara RCEH) (RABV): L, Large structural protein (Q9IPJ5; by similarity)
- Rabies virus (strain PM1503/AVO1) (RABV): L, Large structural protein (Q4F8Z9; by similarity)
- Rabies virus (strain Pasteur vaccins / PV) (RABV): L, Large structural protein (P11213; by similarity)
- Rabies virus (strain SAD B19) (RABV): L, Large structural protein (P16289; by similarity)
- Rabies virus (strain silver-haired bat-associated) (RABV) (SHBRV): L, Large structural protein (Q66T60; by similarity)
- Reston ebolavirus (strain Philippines-96) (REBOV) (Reston Ebola virus): L, RNA-directed RNA polymerase L (Q91DD4; by similarity)
- Reston ebolavirus (strain Reston-89) (REBOV) (Reston Ebola virus): L, RNA-directed RNA polymerase L (Q8JPX5; by similarity)
- Rice yellow stunt virus (RYSV) (Rice transitory yellowing virus): L, RNA-directed RNA polymerase L (O10378; by similarity)
- Rinderpest virus (strain RBOK) (RDV): L, RNA-directed RNA polymerase L (P41357; by similarity)
- Sendai virus (strain Enders) (SeV): L, RNA-directed RNA polymerase L (P06829; by similarity)
- Sendai virus (strain Hamamatsu) (SeV): L, RNA-directed RNA polymerase L (Q9DUD8; by similarity)
- Sendai virus (strain Ohita) (SeV): L, RNA-directed RNA polymerase L (O55528; by similarity)
- Simian virus 41 (SV41): L, RNA-directed RNA polymerase L (P35341; by similarity)
- Snakehead rhabdovirus (SHRV): L, RNA-directed RNA polymerase L (Q9QJT4; by similarity)
- Sonchus yellow net virus (SYNV): L, RNA-directed RNA polymerase L (P31332; by similarity)
- Spring viremia of carp virus (Rhabdovirus carpia): L, RNA-directed RNA polymerase L (Q91DR9; by similarity)
- Sudan ebolavirus (strain Maleo-79) (SEBOV) (Sudan Ebola virus): L, RNA-directed RNA polymerase L (Q66802; by similarity)
- Taro vein chlorosis virus (TAVCV): L, RNA-directed RNA polymerase L (Q5GA85; by similarity)
- Tibrogargan virus (strain CS132) (TIBV): L, RNA-directed RNA polymerase L (D8V078; by similarity)
- Tupaia virus (isolate Tupaia/Thailand/-/1986) (TUPV): L, RNA-directed RNA polymerase L (Q4VKV2; by similarity)
- Vesicular stomatitis Indiana virus (strain 85CLB South America) (VSIV): L, RNA-directed RNA polymerase L (Q8B0H5; by similarity)
- Vesicular stomatitis Indiana virus (strain 94GUB Central America) (VSIV): L, RNA-directed RNA polymerase L (Q8B0H0; by similarity)
- Vesicular stomatitis Indiana virus (strain 98COE North America) (VSIV): L, RNA-directed RNA polymerase L (Q8B0I0; by similarity)
- Vesicular stomatitis Indiana virus (strain Mudd-Summers) (VSIV): L, RNA-directed RNA polymerase L (Q98776; by similarity)
- Vesicular stomatitis New Jersey virus (strain Hazelhurst subtype Hazelhurst) (VSNJV): L, RNA-directed RNA polymerase L (P13615; by similarity)
- Vesicular stomatitis New Jersey virus (strain Ogden subtype Concan) (VSNJV): L, RNA-directed RNA polymerase L (P16379; by similarity)
- Zaire ebolavirus (strain Kikwit-95) (ZEBOV) (Zaire Ebola virus): L, RNA-directed RNA polymerase L (Q6V1Q2; by similarity)
- Zaire ebolavirus (strain Mayinga-76) (ZEBOV) (Zaire Ebola virus): L, RNA-directed RNA polymerase L (Q05318; by similarity)

Literature: PMID:19710136

These participants make up RHEA:65440: a 5'-end (5'-triphosphoguanosine)-(2'-O-methyladenylyl)-adenylyl-cytidylyl-adenosine in mRNA + S-adenosyl-L-methionine = a 5'-end (N(7)-methyl 5'-triphosphoguanosine)-(2'-O-methyladenylyl)-adenylyl-cytidylyl-adenosine in mRNA + S-adenosyl-L-homocysteine
Comment: RHEA:65440 part of RHEA:65376
